MNXR157180: Exchange of TrpLys

Reaction: Tryptophanyl-Lysine [side 1] = Tryptophanyl-Lysine [side 2]
Mass and charge balanced. Transport between compartments.

The same reaction in each source database:
- BiGG EX_trplys_e (Exchange of TrpLys): Tryptophanyl-Lysine [model boundary] = Tryptophanyl-Lysine [extracellular]
